trehalose degradation V

Source: MetaCyc pathway diagram

Identifier: PWY-2723

Processes:
1. D-glucopyranose + ATP => H+ + D-glucopyranose 6-phosphate + ADP
   catalysed by: GLK; Glk (inhibited by D-glucosamine, phosphoenolpyruvate); Glk (needs or is activated by Co2+, Mn2+) (inhibited by β-D-glucose 6-phosphate, ADP); hexokinase; hK I [membrane]; hexokinase-2 [mitochondrial outer membrane]; hexokinase [chloroplast stroma]; fructokinase / hexokinase; hexokinase-3 [membrane]; Glk (needs or is activated by Mn2+, Mg2+, Co2+); glucokinase (inhibited by ADP, β-D-glucose 6-phosphate); GlcK; glucokinase
2. D-glucopyranose 6-phosphate <=> α-D-glucopyranose 1-phosphate
   catalysed by: PgcA; PGM 1 [cytoplasm]; phosphoglucomutase (needs or is activated by Mg2+, α-glucose 1,6-bisphosphate, cys, 1H-imidazole, his) (inhibited by vanadate); PGM 2 (needs or is activated by Mg2+); PGM 2; phosphoglucomutase-1; PgmA (needs or is activated by Mg2+, α-glucose 1,6-bisphosphate); PgmA (inhibited by β-D-fructose 2,6-bisphosphate); Pgm (needs or is activated by Mg2+, α-glucose 1,6-bisphosphate, cys) (inhibited by coenzyme A, Cu+, Al3+, α-D-glucopyranose 1-phosphate, p-chloromercuribenzoate, Fe2+, α-glucose 1,6-bisphosphate, Mn2+, GTP, dTDP, acetyl-CoA, Be2+); phosphoglucomutase; StpPGM; PgmA; AlgC; phosphoglucomutase-2 (inhibited by Li+)
3. α-D-glucopyranose + α-D-glucopyranose 1-phosphate <=> α,α-trehalose + phosphate
   catalysed by: trehalose phosphorylase; trehalose phosphorylase (inhibited by Zn2+, Cu2+); trehalose phosphorylase (inhibited by ADP, Cu2+, Co2+, ATP, validamycin A)
